Organism: Trichlorobacter lovleyi (strain ATCC BAA-1151 / DSM 17278 / SZ) (Geobacter lovleyi)

Sub-pathway: D-glyceraldehyde 3-phosphate from glycerone phosphate
Step 1 of 1: Triosephosphate isomerase, gene tpiA (Glov_1618), UniProt B3E9Q8, EC 5.3.1.1
  D-glyceraldehyde 3-phosphate = dihydroxyacetone phosphate [RHEA:18585]
  Location: Cytoplasm
  Evidence for the pathway: by sequence model

Sub-pathway: pyruvate from D-glyceraldehyde 3-phosphate
Step 2 of 5: Phosphoglycerate kinase, gene pgk (Glov_1617), UniProt B3E9Q7, EC 2.7.2.3
  (2R)-3-phosphoglycerate + ATP = (2R)-3-phospho-glyceroyl phosphate + ADP [RHEA:14801]
  Location: Cytoplasm
  Evidence for the pathway: by sequence model
Step 4 of 5: Enolase, gene eno (Glov_2019), UniProt B3E2S8, EC 4.2.1.11
  (2R)-2-phosphoglycerate = phosphoenolpyruvate + H2O [RHEA:10164]
  Cofactors: Mg(2+)
  Location: Cytoplasm. Secreted. Cell surface
  Function: Catalyzes the reversible conversion of 2-phosphoglycerate (2-PG) into phosphoenolpyruvate (PEP). It is essential for the degradation of carbohydrates via glycolysis.
  Evidence for the pathway: by sequence model

Pathway: glycolysis (carbohydrate degradation) in Trichlorobacter lovleyi (strain ATCC BAA-1151 / DSM 17278 / SZ) (Geobacter lovleyi).
